Streptomycin biosynthesis in Escherichia coli
Subsystem of Kim2021 - Development of a Genome-Scale Metabolic Model and Phenome Analysis of the Probiotic Escherichia coli Strain Nissle 1917 (BioModels BIOMD0000001062), a genome-scale metabolic model of Escherichia coli. It holds 4 reactions and 6 genes.
The model assigns no subsystems; reactions are grouped by the KEGG pathway of their KEGG reaction, so a group may be only a fragment of its pathway.

1. Glucose-1-phosphate thymidylyltransferase, EC 2.7.7.24
   DTTP + D-Glucose 1-phosphate + H+ => DTDPglucose + Diphosphate  (cytosol)
   Genes: rffH [ECOLIN_RS21750]

2. DTDPglucose 4,6-dehydratase, EC 4.2.1.46
   DTDPglucose => DTDP-4-dehydro-6-deoxy-D-glucose + H2O  (cytosol)
   Genes: rffG [ECOLIN_RS21745]

3. Phosphoglucomutase, EC 5.4.2.2, 5.4.2.8, 5.4.2.5
   D-Glucose 1-phosphate <=> D-Glucose 6-phosphate  (cytosol)
   Genes: yqaB [ECOLIN_RS15000] or pgm [ECOLIN_RS03730] or ycjU [ECOLIN_RS07915]

4. Hexokinase (D-glucose:ATP), EC 2.7.1.1, 2.7.1.2
   ATP + D-Glucose => ADP + D-Glucose 6-phosphate + H+  (cytosol)
   Genes: glk [ECOLIN_RS13735]

Genes: rffH, rffG, yqaB, pgm, ycjU, glk